Pathway figure: Identifying Novel Actionable Targets in Colon Cancer
Paper: Identifying Novel Actionable Targets in Colon Cancer. Maria Grazia Cerrito, et al. Biomedicines. 2021 May;9(5):579. PMC8160963, F2
Candidate Homo sapiens genes, from OCR of the figure and alias matching: CTNNB1, APC, GSK3B, BTRC, TNKS, BCL9, PAF1, TRRAP
Candidate Mus musculus genes, from OCR of the figure and alias matching: Ctnnb1, Apc, Gsk3b, Btrc, Tnks, Bcl9, Paf1, Trrap

Caption: WNT/beta-catenin canonical signaling pathway in CRC and identified inhibitors. When WNT proteins are sequestered by WNT inhibitory factor-1 (WIF-1), the member of the frizzled (FZD) family of atypical G protein-coupled receptors is inhibited by a secreted frizzled-related protein (SFRP) and the co-receptor lipoprotein receptor-related protein (LPR) 5 or 6 is bound to Dickkopf (DKK); WNT signaling is therefore off. As a consequence, the receptor complex is not formed and the destruction complex is assembled in the cytoplasm, where APC and AXIN serve as a scaffold to recruit CK1 and GSK3B, both of which phosphorylate beta-catenin, thus targeting it for BTRC-mediated ubiquitination and subsequent proteasome-mediated degradation. In the nucleus, TCF/LEF transcription factor sits on the promoter of WNT-regulated genes where, via binding a member of the Groucho/TLE family of transcription repressors or CtBP, it recruits HDAC to repress transcription of the downstream genes. The signaling starts when WNT is freed and can bind a member of FZD family LPR5/6, thus forming the receptor complex which, via the binding of the adaptor protein Disheveled (DVL), recruits to the membrane the destruction complex, disrupting it. Tankyrases (TNKSs,) by poly-ADP-ribosylating AXIN, prime it for ubiquitination and subsequent proteasome-mediated degradation. Alternatively, AXIN can sequester GSK3B away from the complex; in both ways beta-catenin is released from the destruction complex and translocates to the nucleus, where it displaces transcription repressors and complexes with TCF/LEF to recruit several transcriptional coactivators (Pygo, BCL9) and histone modifiers (such as TRRAP, PAF1, BRG1, etc.) in order to promote the transcription of the downstream target genes. In the red and green boxes, chemical and re-purposed drugs are identified in the screens described in the text. CGP049090, KF 115-584, ICG-001, LF3: compounds identified as able to displace the interaction of beta-catenin with TCF/LEF transcription factors or recruited coactivators; XAV939: TNKSs inhibitor; IWR compounds, 1–5, KYA1797K: axin stabilizers; IWP compounds, 6–9: inhibitors of WNT production; MSAB: stimulators of beta-catenin ubiquitination [,,,,,].
